Comprehensive Analysis of Interferon Regulatory Factor Expression: Correlation with Immune Cell Infiltration and Patient Prognosis in Endometrial Carcinoma
A Comprehensive Analysis of Interferon Regulatory Factor Expression: Correlation with Immune Cell Infiltration and Patient Prognosis in Endometrial Carcinoma. Xiaoqin Lu, et al. Biomed Res Int. 2022;2022:7948898. PMC9381850, F7

Pathways related to the expression of genes which closely associated with IRFs and pathways related to the expression of IRFs. (a) PD-L1 expression and PD-1 checkpoint pathway. (b) NF-kappa B signaling pathway. (c) Toll-like receptor signaling pathway. (d) NOD-like receptor signaling pathway.

Candidate Homo sapiens genes, from OCR of the figure and alias matching: FADD, MIP, EDAR, TAM, DAP, ATIC
